L-proline biosynthesis in Bacillus cereus (strain ZK / E33L)

Class: Amino-acid biosynthesis

Sub-pathway: L-glutamate 5-semialdehyde from L-glutamate
Step 1 of 2: Glutamate 5-kinase, gene proB (BCE33L2712), UniProt Q639W8, EC 2.7.2.11
  L-glutamate + ATP = L-glutamyl 5-phosphate + ADP [RHEA:14877]
  Location: Cytoplasm
  Function: Catalyzes the transfer of a phosphate group to glutamate to form L-glutamate 5-phosphate.
  Evidence for the pathway: by sequence model
Step 2 of 2: Gamma-glutamyl phosphate reductase, gene proA (BCE33L2711), UniProt Q639W9, EC 1.2.1.41
  L-glutamate 5-semialdehyde + phosphate + NADP(+) = L-glutamyl 5-phosphate + NADPH + H(+) [RHEA:19541]
  Location: Cytoplasm
  Function: Catalyzes the NADPH-dependent reduction of L-glutamate 5-phosphate into L-glutamate 5-semialdehyde and phosphate. The product spontaneously undergoes cyclization to form 1-pyrroline-5-carboxylate.
  Evidence for the pathway: by sequence model
